SynGO synapse annotation of Ptprs
GO-CAM causal activity model. Organism: Rattus norvegicus.
Rationale: Fig.4: TrkC and PTPσ Ectodomains Induce Excitatory Presynaptic and Postsynaptic Differentiation, Respectively. Experimental description: 7/11/2017 Pim - Species of cultured neurons is not explicitly stated in the paper. Await species information ([e-mail address] , dd 7/11/2017) 8/11/2017 Pim - Authors responded: Re. neuronal cultures, we used rat primary hippocampal neuron cultures. - The authors use rat neurons.
Gene products: Ptprs

Annotated activities:
1. activity of Ptprs [PMID 21262467]
   part of: presynapse assembly (occurs in glutamatergic synapse (part of hippocampal formation)) [PMID 21262467]